Hyaluronan and proteoglycan link protein 1 (gene HAPLN1, UniProt P55252, BMDBP02236)

Organism: Bos taurus
Type: enzyme
General function: Involved in hyaluronic acid binding
Specific function: Stabilizes the aggregates of proteoglycan monomers with hyaluronic acid in the extracellular cartilage matrix.

Associated metabolites
Hyaluronic acid; Hyaluronan